# (R)-limonene synthase
EC 4.2.3.20
Class: Lyases > Carbon-oxygen lyases > Acting on phosphates
Systematic name: geranyl-diphosphate diphosphate-lyase [cyclizing, (R)-limonene-forming]
Also called: (+)-limonene synthase; geranyldiphosphate diphosphate lyase [(+)-(R)-limonene-forming]; geranyl-diphosphate diphosphate-lyase [cyclizing, (+)-(4R)-limonene-forming]

Reaction:
  geranyl diphosphate = (R)-limonene + diphosphate

Reactions in KEGG:
  Geranyl diphosphate <=> (R)-Limonene + Diphosphate (R06120)

Substrates:
  geranyl diphosphate

Products:
  (R)-limonene; diphosphate

Pathways:
  Monoterpenoid biosynthesis (map00902)
  Metabolic pathways (map01100)
  Biosynthesis of secondary metabolites (map01110)

Comment:
  Forms the first step of carvone biosynthesis in caraway. The enzyme from Carum carvi (caraway) seeds requires a divalent metal ion (preferably Mn2+) for catalysis. This enzyme occurs in Citrus, Carum (caraway) and Anethum (dill); (-)-limonene, however, is made in the fir, Abies, and mint, Mentha, by EC 4.2.3.16, (4S)-limonene synthase.

Orthologs:
  (R)-limonene synthase (K15096)

History:
  EC 4.2.3.20 created 2003

References:
  Bouwmeester HJ et al. Biosynthesis of the monoterpenes limonene and carvone in the fruit of caraway. I. Demonstration Of enzyme activities and their changes with development Plant Physiol 117:901-12 (1998) PMID:9662532
  Lucker J et al. Monoterpene biosynthesis in lemon (Citrus limon). cDNA isolation and functional analysis of four monoterpene synthases. Eur J Biochem 269:3160-71 (2002) PMID:12084056
  Maruyama T et al. Molecular cloning, functional expression and characterization of d-limonene synthase from Schizonepeta tenuifolia. Biol Pharm Bull 24:373-7 (2001) PMID:11305598
